Axitinib Action Pathway (SMP0126901, PW128516)

Organism: Homo sapiens
Category: Metabolite Pathway / Drug Action

Summary
Axitinib is an oral medication used to treat advanced renal cell carcinoma (kidney cancer) when one prior systemic therapy has not been effective. It belongs to the class of drugs known as tyrosine kinase inhibitors, specifically targeting vascular endothelial growth factor receptors (VEGFR-1, VEGFR-2, and VEGFR-3). By blocking these receptors, axitinib hinders the process of angiogenesis (formation of new blood vessels), which is crucial for tumor growth and metastasis. Axitinib is recognized for its high potency compared to earlier VEGFR inhibitors and is available in oral formulations under the brand name Inlyta®.

Proteins
Antithrombin-III (SERPINC1, P01008); Coagulation factor X (F10, P00742); Prothrombin (F2, P00734); Fibrinogen alpha chain (FGA, P02671); Fibrinogen beta chain (FGB, P02675); Fibrinogen gamma chain (FGG, P02679)

Compounds and other labels in the diagram
Calcium; Inhibition

References
PMID 29126136, PMID 6688357, PMID 2990550, PMID 14702039, PMID 6298709, PMID 6572945, PMID 8476848, PMID 1902434, PMID 3768336, PMID 15489334